Protein FAM83A (gene FAM83A, UniProt Q86UY5, HMDBP13424); also called Tumor antigen BJ-TSA-9, Tumor-specific gene expressed in prostate protein

Organism: Homo sapiens
Specific function: Probable proto-oncogene that functions in the epidermal growth factor receptor/EGFR signaling pathway. Activates both RAS/MAPK and PI3K/AKT/TOR signaling cascades downstream of EGFR. Required for the RAS/MAPK signaling cascade activation upon EGFR stimulation, it also activates both signaling cascades independently of EGFR activation.
Domains: FAM83 (PF07894)

Associated metabolites
Epidermal growth factor

Gene Ontology
Biological process: cell proliferation; epidermal growth factor receptor signaling pathway; signal transduction
Cellular component: cytoplasm
Molecular function: identical protein binding; protein kinase binding; phosphatidylinositol 3-kinase regulatory subunit binding

References
PMID 14702039, PMID 15489334, PMID 18669648, PMID 23186163, PMID 22886303, PMID 24736947